Organism: Bacillus subtilis 168
Source: SubtiWiki functional category

Genes and their functions:
- ndoA (BSU_04660): unknown
   product: mRNA interferase
   reaction: specifically cleaves a five-base sequence, UACAU [PMID 21763692]
   effectors: the activity is inhibited by the interaction with ndoAI [PMID 17416361]
- ndoAI (BSU_04650): inhibition of EndoA
   product: antitoxin
- sdpA (BSU_33750): maturation of the sdpC toxin
   localization: cytoplasm [PMID 23687264]
- sdpB (BSU_33760): maturation of the sdpC toxin
   localization: cell membrane [PMID 18763711]
- sdpC (BSU_33770): killing of non-sporulating sister cells
   product: toxin, kills non-sporulating cells
   reaction: toxin, collapses the proton motive force and induces autolysis [PMID 22469514]
   modification: the mature SDP is a 42-residue peptide with one disulfide bridge [PMID 20805502]
   localization: secreted (according to Swiss-Prot)
- sdpI (BSU_33780): protection against SdpC
   product: immunity protein
   effectors: in the presence of extracellular sdpC, sdpI binds and sequesters sdpR , this results in induction of the sdpR-sdpI operon [PMID 16469701]
   localization: membrane (according to UniProt)
- sdpR (BSU_33790): regulation of protection against sdpC
   product: transcriptional regulator (ArsR family)
   effectors: sdpI binds and sequesters sdpR if extracellular sdpC is present, this results in induction of the sdpR-sdpI operon [PMID 16469701]
   localization: cytoplasm (according to Swiss-Prot)
- skfA (BSU_01910): killing of sister cells
   product: spore killing factor
   modification: the mature SKF is cyclic 26-amino acid peptide that is posttranslationally modified with one disulfide and one cysteine thioether bridged to the alpha-position of a methionine [PMID 20805502], the thioether bond is generated by skfB [PMID 23282011]
   localization: secreted (according to Swiss-Prot)
- skfB (BSU_01920): maturation of spore killing factor
   product: AdoMet radical sactisynthase
   reaction: generates a thioether bond in skfA, which links the cysteine residue Cys4 with the α-carbon of the methionine residue Met12 [PMID 23282011]
   cofactors: [4Fe-4S] and [2Fe-2S] clusters [PMID 30217813, 23282011]
- skfC (BSU_01935): may be involved in spore killing
- skfE (BSU_01950): export of the spore killing factor skfA
   product: ABC transporter (ATP-binding protein)
   EC: 3.6.3.25
   reaction: ATP + H2O + sulfate => ADP + H+ + phosphate + sulfate (according to UniProt); ATP + H2O + thiosulfate => ADP + H+ + phosphate + thiosulfate (according to UniProt)
   localization: cell membrane (according to UniProt)
- skfF (BSU_01960): export of the spore killing factor skfA
   product: ABC transporter (permease)
   localization: cell membrane (according to UniProt)
- spoIISA (BSU_12830): programmed cell death
   product: toxin
   localization: cell membrane [PMID 20863891]
- spoIISB (BSU_12820): sporulation
   product: anti-toxin
- sunA (BSU_21480): exported antimicrobial peptide
   product: sublancin 168 antimicrobial precursor peptide
   modification: contains a glucose attached to a cysteine residue, glycosylation is essential for its antimicrobial activity [PMID 21196935]
   localization: secreted [PMID 21196935]
- sunI (BSU_21490): immunity to sublancin
   product: bacteriocin producer immunity protein
   reaction: mediates immunity to sublancin [PMID 19047653]
   localization: membrane anchored protein [PMID 19047653] [PMID 18763711]
- txpA (BSU_26050): toxin
   product: toxic peptide
   reaction: part of a type I toxin/antitoxin system (with ratA) [PMID 27450630]; eliminates defective cells from developing biofilms [PMID 27450630]
   localization: cell membrane (according to UniProt)
- SR4: protection of the cell
- SR5 (BSU_misc_RNA_74): control of bsrE toxin expression
   reaction: Anti-toxin to bsrE [PMID 26565032]
- SR6
- as-bsrH: control fo bsrH expression
- bsrE (BSU_18978): maintenance of the prophage-like element P6
   product: toxin
   reaction: Hydrophobic toxin [PMID 26565032]
- bsrG: stability of prophage SPß
- bsrH (BSU_26055)
   product: independent transcript
- ratA (BSU_misc_RNA_81): control of txpA toxin expression
   product: antitoxin RNA
   reaction: binds the txpA mRNA and triggers its degradation [PMID 16166525]
- txpA (BSU_26050): toxin
   product: toxic peptide
   reaction: part of a type I toxin/antitoxin system (with ratA) [PMID 27450630]; eliminates defective cells from developing biofilms [PMID 27450630]
   localization: cell membrane (according to UniProt)
- yonT (BSU_21000): unknown
   product: toxin
- yoyJ (BSU_20999): unknown
   product: toxin
   reaction: weakly active toxin [PMID 29414903]
- ndoA (BSU_04660): unknown
   product: mRNA interferase
   reaction: specifically cleaves a five-base sequence, UACAU [PMID 21763692]
   effectors: the activity is inhibited by the interaction with ndoAI [PMID 17416361]
- ndoAI (BSU_04650): inhibition of EndoA
   product: antitoxin
- spoIISA (BSU_12830): programmed cell death
   product: toxin
   localization: cell membrane [PMID 20863891]
- spoIISB (BSU_12820): sporulation
   product: anti-toxin
- spoIISC
- yeeF (BSU_06812): competetion with other bacteria in biofilms
   product: LXG toxin, non-specific metal-dependent DNase
   reaction: non-specific metal-dependent DNase activity [PMID 32117125]
   localization: secreted; secretion and delivery requires WXG100 and the T7SS (yukD-essB-YukB-YueB-YueC-yueD) [PMID 34280190]
- yezG (BSU_06811): inhibition of the cytotoxic activity of yeeF
   product: antitoxin
   essential: yes
- yobK (BSU_18990): inhibition of the cytotoxic activity of yobL
   product: antitoxin
- yobL (BSU_19000): competetion with other bacteria in biofilms
   product: LXG toxin, RNase
- yokI (BSU_21580): competetion with other bacteria in biofilms
   product: LXG toxin, DNase
   localization: secreted; secretion and delivery requires WXG100 and the T7SS (yukD-essB-YukB-YueB-YueC-yueD) [PMID 34280190]
- yokJ (BSU_21570): inhibition of the cytotoxic activity of yokI
   product: antitoxin
- yqcF (BSU_25870): inhibition of the cytotoxic activity of yqcG
   product: antitoxin
   reaction: part of a type II toxin/antitoxin system (with yqcG) [PMID 27450630]
   essential: yes
- yqcG (BSU_25860): eliminates defective cells from developing biofilms
   product: LXG toxin, RNase
   reaction: part of a type II toxin/antitoxin system (with yqcF) [PMID 27450630]; eliminates defective cells from developing biofilms [PMID 27450630]; DNA degradation [PMID 25922388]
   localization: secreted; secretion and delivery requires WXG100 and the T7SS (yukD-essB-YukB-YueB-YueC-yueD) [PMID 34280190]
- ywqJ (BSU_36190): unknown
   product: LXG toxin
- ywqK (BSU_36180): unknown
   product: antitoxin, inhibition of the cytotoxic activity of ywqJ
- yxiD (BSU_39300): competetion with other bacteria in biofilms
   product: LXG toxin, RNase
   localization: secreted; secretion and delivery requires WXG100 and the T7SS (yukD-essB-YukB-YueB-YueC-yueD) [PMID 34280190]
- yxxD (BSU_39290): inhibition of the cytotoxic activity of yxiD
   product: antitoxin
   essential: yes
- sdpC (BSU_33770): killing of non-sporulating sister cells
   product: toxin, kills non-sporulating cells
   reaction: toxin, collapses the proton motive force and induces autolysis [PMID 22469514]
   modification: the mature SDP is a 42-residue peptide with one disulfide bridge [PMID 20805502]
   localization: secreted (according to Swiss-Prot)
- spyA (new_2778792_2778922_c): antitoxin to spyT
   product: small peptide antitoxin
- spyT (BSU_27190): unknown
- sunA (BSU_21480): exported antimicrobial peptide
   product: sublancin 168 antimicrobial precursor peptide
   modification: contains a glucose attached to a cysteine residue, glycosylation is essential for its antimicrobial activity [PMID 21196935]
   localization: secreted [PMID 21196935]
- yitM (BSU_11040): protection of B. subtilis biofilms against competitors
   product: biofilm toxin
   localization: membrane (according to UniProt)
- yitQ (BSU_11080): resistance to yitM
   product: anti-toxin
   localization: cell membrane (according to UniProt)

Category: Toxins, antitoxins and immunity against toxins

Parent categories: Lifestyles > Coping with stress

Sub-categories: Type 1 TA systems; Type 2 TA systems; Toxins, antitoxins and immunity/ Additional genes
